SynGO synapse annotation of Htr3a
Organism: Mus musculus
Type: Gene Ontology causal activity model
Rationale: 5-HT3A receptro subunit characterisation in HEK cells. rule: NAS_MFCC-BP rationale: Protein has ligand-gated ion channel receptor activity and is localized in the presynaptic membrane (shown with high-resolution technique). The inference to term ligand-gated ion channel activity involved in regulation of presynaptic membrane potential (GO:0099507) is trivial and non-controversial. Pinf_CC: [P35563] SyNGO ID 1133 (PMID:11876772, EM). Experimental description: The mouse 5-HT3A subunit was tagged with a linker sequence and two bungarotoxin pharmatope-tags on the receptor C-terminus (5-HT3A/BBS) in pCDNA3.1. The human 5-HT3A subunit was tagged with the hemagglutinin (HA) epitope in pCDNA3.1 vector on the N-terminus. Mouse 5-HT3A/BBS and human 5-HT3A subunits were stably expressed in HEK-293 cells by transfection with polyethyl- eneimine (Sigma-Aldrich, St. Louis, MO, USA) (150 μM per 1 μg DNA) or lipofectamine (Invitrogen) respectively. Cells were incubated for 24-48 h at 37°C in 5% CO2 after transfec- tion to allow for expression, yielding HEK-3A/BBS or HEK-h3A cells respectively.

Annotated activities:
1. ligand-gated monoatomic ion channel activity involved in regulation of presynaptic membrane potential, enabled by Htr3a [author statement without traceable support, cell-based assay, over expression analysis, patch-clamp recording: PMID 25989383]

Gene products: Htr3a